Reaction: 2 H2O + 2-(Hydroxymethyl)-3-(acetamidomethylene)succinate <-> CO2 + NH3 + Acetate + 2-(Hydroxymethyl)-4-oxobutanoate (SABIO-RK)